LRO1 (Phospholipid:diacylglycerol acyltransferase, P40345), Saccharomyces cerevisiae S288c
============================================================

Lipid metabolism enzyme curated in SwissLipids (SLP:000000059). Curated reactions: 8.

- 1-acyl-sn-glycerol + 1,2-diacyl-sn-glycero-3-phosphocholine => 1-acyl-sn-glycero-3-phosphocholine + 1,2-diacyl-sn-glycerol [RHEA:32860]
- 1,2-di-(9Z-octadecenoyl)-sn-glycerol + 1,2-di-(9Z-octadecenoyl)-sn-glycero-3-phosphoethanolamine => 1,2,3-tri-(9Z-octadecenoyl)-sn-glycerol + 1-(9Z-octadecenoyl)-sn-glycero-3-phosphoethanolamine [RHEA:44233]
- 1,2-di-(9Z-octadecenoyl)-sn-glycerol + 1,2-di-(9Z-octadecenoyl)-sn-glycero-3-phosphocholine => 1-(9Z-octadecenoyl)-sn-glycero-3-phosphocholine + 1,2,3-tri-(9Z-octadecenoyl)-sn-glycerol [RHEA:44237]
- 1,2-di-(9Z-octadecenoyl)-sn-glycero-3-phosphocholine + 1-(9Z-octadecenoyl)-sn-glycerol => di-(9Z)-octadecenoylglycerol + 1-(9Z-octadecenoyl)-sn-glycero-3-phosphocholine [RHEA:44241]
- 1,2-di-(9Z-octadecenoyl)-sn-glycero-3-phosphocholine + 2-(9Z)-octadecenoylglycerol => 1-(9Z-octadecenoyl)-sn-glycero-3-phosphocholine + 1,2-dioleoylglycerol [RHEA:44245]
- 1,2-di-(9Z-octadecenoyl)-sn-glycerol + 1-(9Z-octadecenoyl)-2-hexadecanoyl-sn-glycero-3-phosphoethanolamine => 1,2-di-(9Z-octadecenoyl)-3-hexadecanoyl-sn-glycerol + 1-(9Z-octadecenoyl)-sn-glycero-3-phosphoethanolamine [RHEA:44249]
- 1,2-di-(9Z-octadecenoyl)-sn-glycerol + 1-(9Z-octadecenoyl)-2-octadecanoyl-sn-glycero-3-phosphoethanolamine => 1-(9Z-octadecenoyl)-sn-glycero-3-phosphoethanolamine + 1,2-di-(9Z-octadecenoyl)-3-octadecanoyl-sn-glycerol [RHEA:44253]
- 1,2-di-(9Z-octadecenoyl)-sn-glycerol + 1-(9Z-octadecenoyl)-2-(9Z,12Z-octadecadienoyl)-sn-glycero-3-phosphoethanolamine => 1,2-di-(9Z-octadecenoyl)-3-(9Z,12Z-octadecadienoyl)-sn-glycerol + 1-(9Z-octadecenoyl)-sn-glycero-3-phosphoethanolamine [RHEA:44257]